MNXR173603: R08888

Reaction: phosphinomethylmalate (MNXM6384) = Deamino-alpha-keto-demethylphosphinothricin (MNXM7259)
Not balanced or not checked.
Compounds:
- phosphinomethylmalate (MNXM6384; chebi:91181), C5H6O7P, charge -3, SMILES O=C([O-])CC(O)(C[PH](=O)[O-])C(=O)[O-]
- Deamino-alpha-keto-demethylphosphinothricin (MNXM7259; chebi:81404), C4H7O5P, charge 0, SMILES O=C(O)C(=O)CC[PH](=O)O

The same reaction in each source database:
- ModelSEED rxn15843 (R08888): 2-Phosphinomethylmalate = 4-(Hydroxyphosphinyl)-2-oxobutyric acid
